Reaction: NAD+ + Reduced glutathione + Methylglyoxal <-> NADH + H+ + S-Pyruvylglutathione (SABIO-RK)
MetaNetX Reaction: MNXR131274

Candida boidinii: S-(hydroxymethyl)glutathione dehydrogenase (EC 1.1.1.284), Q8J0F1. Source: Purification and properties of formaldehyde dehydrogenase and formate dehydrogenase from Candida boidinii (PMID 1248477).
  - Reduced glutathione + Methylglyoxal + NAD+ => S-Pyruvylglutathione + NADH + H+; pH 8, 30 °C; Km(Methylglyoxal) 0.0012 M, concentration(Reduced glutathione) 0.002 M, concentration(NAD+) 0.001 M